Organism: Arabidopsis thaliana

Ligands in cell-cell communication lists:
1. CLE26 (CLAVATA3/ESR (CLE)-related protein 26): listed by PlantPhoneDB; from IntAct; from BIOGRID
2. CLE3 (CLAVATA3/ESR (CLE)-related protein 3): listed by PlantPhoneDB; from IntAct; from BIOGRID
3. IRX15 (Protein IRREGULAR XYLEM 15): listed by PlantPhoneDB; from IntAct

Receptor: NHL3
Protein name: NDR1/HIN1-like protein 3